TIA biosynthetic pathway in C. roseus
Repression of ZCT1, ZCT2 and ZCT3 affects expression of terpenoid indole alkaloid biosynthetic and regulatory genes. Chun Yao Li, et al. PeerJ. 2021;9:e11624. PMC8256811, F1

The metabolites resulting from different biochemical reactions are indicated below the arrows. Solid arrows signify single enzymatic reactions whereas dotted arrows indicate multiple enzymatic reactions. The genes included for analysis are indicated next to the appropriate arrows.
